Automatic matches of the figure's words to Homo sapiens gene names (unchecked): CCN2, FGF2, FGFR1, MMP13, MMP2, MMP9, SMAD2, SMAD5, SMAD1, SMAD4, COL2A1, ACAN, MMP1, IL1B

Caption: FGF2, TGF-β and inflammatory cytokine induced catabolic and pro-inflammatory signaling in human OA AC. The major components of inflammatory cytokine, FGF2 and TGF-β activated nuclear factor kappa B (NF-κB), mitogen activated protein kinase (MAPK), and SMA- and MAD-related protein (SMAD) signaling as well as their transcriptional targets in human OA AC are depicted. Micro RNAs (miRNAs) upregulated in human OA AC are indicated in red, miRNAs downregulated in human OA AC are indicated in green. For miRNAs with contradictory regulation a black font is chosen. The small arrows beside the miRNAs pointing downwards indicate direct or indirect inhibition of the signaling component by the miRNA, whereas small upward arrows indicate direct or indirect activation of the signaling component by the miRNA. As illustrated, there is an intense crosstalk between the individual pathways. In human OA AC, expression of pro-catabolic target genes is mediated by NF-κB, MAPK and SMAD signaling, whereas pro-inflammatory targets are activated downstream of MAPK and NF-κB signaling. Advanced stages of OA are characterized by activation of inflammatory cytokine signaling. On miRNA level there is primarily a net upregulation of IL-6, whereas both positive and negative regulation of NF-κB signaling is reported. Moreover, in human OA AC upregulation of CCN2 and significantly enhanced activation of extracellular signal-regulated kinase (ERK), JUN N-terminal kinase (JNK) and p38 MAPK pathways has been documented. Yet, evidence for ERK signaling regulation by miRNA is contradictory, whereas JNK and p38 activation is a common downstream event after inflammatory cytokine, FGF2 and TGFβ pathway activation with no direct miRNA regulation reported in OA AC to date. TGF-β signaling is globally downregulated in OA AC with especially negative regulation of the anabolic SMAD3 mediated pathway which is both evident on protein and miRNA level. In addition, in particular at miRNA level, reversal of negative regulation of MMP-13 is obvious in OA AC.
Paper: Onset and Progression of Human Osteoarthritis—Can Growth Factors, Inflammatory Cytokines, or Differential miRNA Expression Concomitantly Induce Proliferation, ECM Degradation, and Inflammation in Articular Cartilage?. Karen A. Boehme, et al. Int J Mol Sci. 2018 Aug;19(8):2282. PMC6121276, F2
Pathway figure: Catabolic and pro-inflammatory signaling in osteoarthritis
